Reaction: (3R,5S)-1-pyrroline-3-hydroxy-5-carboxylate + 2 H(+) + NADPH = NADP(+) + trans-4-hydroxy-L-proline
Mass and charge balanced.
Compounds:
- (3R,5S)-1-pyrroline-3-hydroxy-5-carboxylate (MNXM1372469; chebi:62612), C5H6NO3, charge -1, SMILES O=C([O-])[C@@H]1C[C@@H](O)C=N1
- H(+) (MNXM1; mnx:PROTON), H, charge 1, SMILES [H+]
- NADPH (MNXM738702; chebi:57783), C21H26N7O17P3, charge -4, SMILES NC(=O)C1=CN([C@@H]2O[C@H](COP(=O)([O-])OP(=O)([O-])OC[C@H]3O[C@@H](N4C=NC5=C4N=CN=C5N)[C@H](OP(=O)([O-])[O-])[C@@H]3O)[C@@H](O)[C@H]2O)C=CC1
- NADP(+) (MNXM5; chebi:58349), C21H25N7O17P3, charge -3, SMILES NC(=O)C1=CC=C[N+]([C@@H]2O[C@H](COP(=O)([O-])OP(=O)([O-])OC[C@H]3O[C@@H](N4C=NC5=C4N=CN=C5N)[C@H](OP(=O)([O-])[O-])[C@@H]3O)[C@@H](O)[C@H]2O)=C1
- trans-4-hydroxy-L-proline (MNXM736064; chebi:58375), C5H9NO3, charge 0, SMILES O=C([O-])[C@@H]1C[C@@H](O)C[NH2+]1

The same reaction in each source database:
- BiGG: Nicotinamide adenine dinucleotide phosphate + Trans 4 Hydroxy L proline C5H9NO3 = 2 H+ + Nicotinamide adenine dinucleotide phosphate - reduced + L 1 Pyrroline 3 hydroxy 5 carboxylate C5H6NO3
- BiGG: L 1 Pyrroline 3 hydroxy 5 carboxylate C5H6NO3 + 2 H+ + Nicotinamide adenine dinucleotide phosphate - reduced = Trans 4 Hydroxy L proline C5H9NO3 + Nicotinamide adenine dinucleotide phosphate
- BiGG: Nicotinamide adenine dinucleotide phosphate + Trans 4 Hydroxy L proline C5H9NO3 = Nicotinamide adenine dinucleotide phosphate - reduced + L 1 Pyrroline 3 hydroxy 5 carboxylate C5H6NO3
- KEGG: Hydroxyproline + NADP+ <=> L-1-Pyrroline-3-hydroxy-5-carboxylate + NADPH + H+
- ModelSEED: NADP + trans-4-Hydroxy-L-proline = NADPH + 2 H+ + 3-Hydroxy-L-1-pyrroline-5-carboxylate

Names: L hydroxyproline reductase NADP; L hydroxyproline dehydrogenase NADP mitochondrial; trans-4-hydroxy-L-proline:NADP+ 5-oxidoreductase; trans-4-Hydroxy-L-proline:NADP+ 5-oxidoreductase; L-hydroxyproline dehydrogenase (NADP); L-hydroxyproline reductase (NADP); Pyrroline-5-carboxylate reductase; R03293; L-hydroxyproline dehydrogenase (NADP), mitochondrial; HPROym; pyrroline-5-carboxylate reductase
EC numbers: 1.5.1.12 (Transferred entry: 1.2.1.88); 1.5.1.2 (pyrroline-5-carboxylate reductase)
Source identifiers: BiGG HPROb, BiGG HPROym, BiGG PY5CCR2, KEGG R03293, ModelSEED rxn02358, ModelSEED rxn30398
MetaNetX MNXR100699
